Caption: An integrated workflow for nanoparticle-mediated metabolic engineering of Trichoderma longibrachiatum MD33 for enhanced dendrobine biosynthesis: A Synthesis and characterization of CH-AuNPs (chemical reduction, UV-Vis/SEM, DLS/Zeta potential). B Functionalization with metabolic precursors (core structure, adsorption of Phe/Tyr/Tyramine, HPLC validation). C Fungal cultivation and CH-AuNP treatment (culture, dose-dependent addition, incubation). D Biological response and dendrobine production (molecular pathway upregulation, dose-response yield curve with optimal 10 mg/L dose)
Paper: Gold nanoparticle-mediated metabolic engineering in Trichoderma longibrachiatum MD33 unveils a hybrid terpenoid-alkaloid pathway for enhanced dendrobine biosynthesis. Surendra Sarsaiya, et al. Microb Cell Fact. 2026;25(NA). PMC12910941, F1
Pathway figure: An integrated workflow for nanoparticle-mediated metabolic engineering of Trichoderma longibrachiatum MD33 for enhanced dendrobine biosynthesis: A Synthesis and characterization of CH-AuNPs (chemical reduction, UV-Vis/SEM, DLS/Zeta potential)
